Caption: Hypothetical pathways involved in ITF signaling. According to this model, ITF signaling utilizes MEK-ERK pathway 1 for cell migration, which does not require intact trefoil peptide. In contrast, for antiapoptotic effect, ITF requires intact dimerized peptide in the activation of both PI3K (pathway 2) and EGF-R (pathway 3) signal pathways.
Paper: Distinct Pathways of Cell Migration and Antiapoptotic Response  to Epithelial Injury: Structure-Function Analysis of  Human Intestinal Trefoil Factor. Koichi Kinoshita, et al. Mol Cell Biol. 2000 Jul;20(13):4680-4690. PMC85884, F13
Pathway figure: Hypothetical pathways involved in ITF signaling
